Organism: Homo sapiens
Source: UniProt family, family

Members (7):
- ENPP1, ENPP2, ENPP3, ENPP4, ENPP5, ENPP6, ENPP7

Category: Nucleotide pyrophosphatase/phosphodiesterase